calcipotriene
Homo sapiens, Comparative Toxicogenomics Database, MeSH C055085

Calcipotriene results in decreased expression of protein:
- FLG, IVL, KRT10, KRT16, KRT17 (PMID 7508215)
- CYP7A1 (PMID 30419252)

Calcipotriene results in increased expression of protein:
- ABCC3, NR0B2, VDR (PMID 30419252)
- BECN1 (PMID 21228817)

Calcipotriene results in increased expression of mRNA:
- CYP24A1 (PMID 7530193)

Interactions in context:
- VDR protein affects the reaction [calcipotriene results in increased expression of ABCC3 protein] (PMID 30419252)
- calcipotriene promotes the reaction [pterostilbene results in increased expression of CAMP mRNA] (PMID 24039193)
- calcipotriene promotes the reaction [Resveratrol results in increased expression of CAMP mRNA] (PMID 24039193)
- calcipotriene inhibits the reaction [VDR protein affects the expression of CYP7A1 protein] (PMID 30419252)
- calcipotriene binds to and results in increased activity of NR1I3 protein alternative form (PMID 31312845)
- calcipotriene affects the reaction [Calcitriol binds to VDR protein] (PMID 7530193)
- VDR promoter SNP affects the susceptibility to calcipotriene (PMID 15864137)

Effects on cell and tissue processes:
- calcipotriene results in increased apoptotic process, in Keratinocytes, Cells, Cultured (PMID 19758385)
- calcipotriene results in increased autophagy, in HeLa Cells (PMID 21228817)
- calcipotriene results in increased autophagy, in Keratinocytes, Cell Line, Transformed (PMID 21228817)
- calcipotriene results in increased autophagy, in Keratinocytes (PMID 21228817)
- calcipotriene affects cell cycle, in Bone Marrow, Cell Line, Tumor (PMID 1599516)
- calcipotriene results in increased cell differentiation, in Bone Marrow, Cell Line, Tumor (PMID 1599516)
- calcipotriene results in decreased cell population proliferation, in Bone Marrow, Cell Line, Tumor (PMID 1599516)
- calcipotriene results in decreased cell population proliferation, in Rectum, Epithelial Cells, Cells, Cultured (PMID 7829008)
- calcipotriene results in decreased cell population proliferation, in Hair Follicle, Cells (PMID 7508215)
- calcipotriene results in decreased cell population proliferation, in Prostate, Cell Line, Tumor (PMID 7530193)
